Allicin inhibits PD-L1 protein expression in osteosarcoma cells via the IL-6/JAK2/STAT3 pathway
Allicin inhibits PD-L1 through the IL-6/JAK2/STAT3 pathway to suppress immune evasion in osteosarcoma. Rui Gong, et al. Front Immunol. 2026 Feb 20;17(NA). PMC12962910, F7

Allicin inhibits PD-L1 protein expression in osteosarcoma cells via the IL-6/JAK2/STAT3 pathway. It suppresses PD-1/PD-L1-mediated immune evasion in BALB/c mice and improves the tumor microenvironment

Candidate Homo sapiens genes, from OCR of the figure and alias matching: CD274, PDCD1, RPL17, IL6, IL6R, JAK2, STAT3
